EC 1.10.3.2: laccase (BRENDA) (part 19 of 24)
Reaction: 4 benzenediol +

Protein in Lactiplantibacillus plantarum: studied in [Callejon 2016, Khatami 2022]
Substrates and products in Lactiplantibacillus plantarum: 2,2'-azino-bis-(3-ethylbenzthiazoline-6-sulfonic acid) + O2 -> ? [Callejon 2016]; 2,6-dimethoxyphenol + O2 -> ? [Callejon 2016]; 2,2'-azino-bis-(3-ethylbenzthiazoline-6-sulfonic acid) acts as an effective mediator for amine oxidation by the enzyme. Higher concentrations of 2,2'-azino-bis-(3-ethylbenzthiazoline-6-sulfonic acid) achieve higher tyramine degradation percentages to nearly 100% with 5 mM [Callejon 2016]
Metals and ions in Lactiplantibacillus plantarum: Cu2+ (multicopper enzyme) [Callejon 2016]
Inhibitors (-) in Lactiplantibacillus plantarum: 1-ethyl-3-(3-dimethylaminopropyl) carbodiimide (99.5% inhibition) [Callejon 2016]; bipyridyl (90% inhibition) [Callejon 2016]; no inhibition by 0.1 mM EDTA, laccase retains 100 % activity with 2,6-dimethoxyphenol as a substrate in the presence of clorgiline or pargyline (specific amine oxidase inhibitors) [Callejon 2016]; Phenanthroline (95% inhibition) [Callejon 2016]; Semicarbazide (25% decrease in enzyme activity) [Callejon 2016]
KM in Lactiplantibacillus plantarum: 0.21 mM for 2,2'-azino-bis-(3-ethylbenzthiazoline-6-sulfonic acid) (pH 7.4, 37°C) [Callejon 2016]; 1.67 mM for 2,6-dimethoxyphenol (pH 7.4, 37°C) [Callejon 2016]
Subunits in Lactiplantibacillus plantarum: x * 62500, SDS-PAGE [Callejon 2016]
pH optimum in Lactiplantibacillus plantarum: 3.5 (substrate: 2,2'-azino-bis-(3-ethylbenzthiazoline-6-sulfonic acid)) [Callejon 2016]; 6.5 (substrate: 2,6-dimethoxyphenol) [Callejon 2016]
pH range in Lactiplantibacillus plantarum: 3-4 (pH 3.0: about 40% of maximal activity, pH 4.0: about 30% of maximal activity, substrate: 2,2'-azino-bis-(3-ethylbenzthiazoline-6-sulfonic acid)) [Callejon 2016]; 6-8 (pH 6.0: about 25% of maximal activity, pH 8.0: about 70% of maximal activity, substrate: 2,6-dimethoxyphenol) [Callejon 2016]
Temperature optimum in Lactiplantibacillus plantarum: 60 °C (substrate: 2,6-dimethoxyphenol) [Callejon 2016]
Temperature range in Lactiplantibacillus plantarum: 37-100 °C (37°C: about 55% of maximal activity, 100°C: about 60% of maximal activity, substrate: 2,6-dimethoxyphenol) [Callejon 2016]
Thermal stability in Lactiplantibacillus plantarum: 45-70 °C (the enzyme is activated by 10 min of preincubation at 45-70°C, but higher temperatures promote inactivation) [Callejon 2016]; 85 °C (10 min, complete inactivation) [Callejon 2016]
Cloning in Lactiplantibacillus plantarum: heterologously overexpressed in Escherichia coli [Callejon 2016]
Application in Lactiplantibacillus plantarum: degradation (eliminating toxic compounds (biogenic amines) present in fermented food and beverages) [Callejon 2016]; environmental protection (laccases are very important in removing environmental pollutants. Detoxification from wastewater) [Khatami 2022]; industry (application of laccases in chemical processes and industrial usages, such as bioremediation, nanobiotechnology, woodworking industries, bleaching of paper pulp, dyeing in the textile industry) [Khatami 2022]

Protein in Prunus persica: peach [Lehman 1974, Mayer 1968]
Substrates and products in Prunus persica: 3-methylcatechol + O2 -> ? [Mayer 1968]; 4-chlorocatechol + O2 -> ? [Mayer 1968]; 4-methylcatechol + O2 -> 6-hydroxy-4-methylcyclohexa-2,4-dienone + H2O [Mayer 1968]; 4-phenylcatechol + O2 -> ? [Mayer 1968]; chlorogenic acid + O2 -> ? [Mayer 1968]; quinol + O2 -> ? + H2O [Mayer 1968]
Metals and ions in Prunus persica: copper (2 gatom per mol) [Lehman 1974]
Inhibitors (-) in Prunus persica: 1-Phenyl-2-thiourea [Lehman 1974, Mayer 1968]; 4,5-methyl-o-phenylenediamine (50% inhibition at 5 mM) [Lehman 1974]; CN- [Lehman 1974, Mayer 1968]; diethyldithiocarbamate (50% inhibition at 0.02 mM) [Lehman 1974]; Neocuprein (50% inhibition at 5 mM) [Lehman 1974]; p-nitrophenol (50% inhibition at 5 mM) [Lehman 1974]; Phenylthiourea (50% inhibition at 3 mM) [Lehman 1974]; potassium cyanide (50% at 0.6 mM) [Lehman 1974]; diethyldithiocarbamate [Mayer 1968]
KM in Prunus persica: 1 mM for 4-methylcatechol [Mayer 1968]; 12 mM for quinol [Mayer 1968]
Specific activity in Prunus persica: depending on isozyme, substrate and pH [Lehman 1974, Mayer 1968]
Source tissue in Prunus persica: fruit [Lehman 1974, Mayer 1968]
Post-translational modification in Prunus persica: glycoprotein (sugar content 25%) [Lehman 1974]
Molecular weight in Prunus persica: 73500 Da (ultracentrifugation, amino acid composition) [Lehman 1974]
pH optimum in Prunus persica: 6 [Mayer 1968]

Protein in Populus x canadensis: studied in [Ranocha 1999, Forootanfar 2016]
Substrates and products in Populus x canadensis: 2,2'-azinobis(3-ethylbenzothiazoline-6-sulfonic acid) + O2 -> ? [Ranocha 1999]; 4-methylcatechol + O2 -> 6-hydroxy-4-methylcyclohexa-2,4-dienone + H2O [Ranocha 1999]; coniferaldehyde + O2 -> ? [Ranocha 1999]; coniferyl alcohol + O2 -> ? + H2O [Ranocha 1999]; p-coumaryl alcohol + O2 -> ? [Ranocha 1999]; quinol + O2 -> ? + H2O [Ranocha 1999]
Inhibitors (-) in Populus x canadensis: azide (55-70% inhibition at 0.5 mM) [Ranocha 1999]; CN- (40-65% inhibition at 0.5 mM) [Ranocha 1999]; sodium dodecylsulfate (20-70% inhibition at 8 mM) [Ranocha 1999]
KM in Populus x canadensis: 0.001 mM for hydroquinone (isoenzyme lac90) [Ranocha 1999]; 0.002 mM for coniferyl alcohol (isoenzyme lac90) [Ranocha 1999]; 0.02 mM for p-coumaryl alcohol (isoenzyme lac90) [Ranocha 1999]; 0.03 mM for 2,2'-azinobis(3-ethylbenzothiazoline-6-sulfonic acid) (isoenzyme lac90) [Ranocha 1999]; 0.03 mM for coniferaldehyde (isoenzyme lac90) [Ranocha 1999]; 1.56 mM for 4-methyl catechol (isoenzyme lac90) [Ranocha 1999]
Source tissue in Populus x canadensis: xylem [Ranocha 1999]
Post-translational modification in Populus x canadensis: glycoprotein [Ranocha 1999]
Subunits in Populus x canadensis: x * 90000, SDS-PAGE, lac90, x * 110000, SDS-PAGE, lac110 [Ranocha 1999]
Molecular weight in Populus x canadensis: 90000 Da (x * 90000, SDS-PAGE, lac90, x * 110000, SDS-PAGE, lac110) [Ranocha 1999]; 110000 Da (x * 90000, SDS-PAGE, lac90, x * 110000, SDS-PAGE, lac110) [Ranocha 1999]; 90000 Da [Forootanfar 2016]
pI in Populus x canadensis: 9 [Forootanfar 2016]
Cloning in Populus x canadensis: lac90, lac110 and three additional cDNAs [Ranocha 1999]

Protein in Agaricus blazei: medicinal mushroom [Ullrich 2005]
Substrates and products in Agaricus blazei: 2,2'-azinobis(3-ethylbenzothiazoline-6-sulfonic acid) + O2 -> ? [Ullrich 2005]; 2,6-dimethoxyphenol + O2 -> 3,3',5,5'-tetramethoxy-4-diphenoquinone + H2O [Ullrich 2005]; guaiacol + O2 -> ? [Ullrich 2005]; syringaldazine + O2 -> ? [Ullrich 2005]
Inhibitors (-) in Agaricus blazei: NaCl (90% inhibition at 0.3 M, completely reversible) [Ullrich 2005]
KM in Agaricus blazei: 0.004 mM for syringaldazine (pH 5.5) [Ullrich 2005]; 0.063 mM for 2,2'-azinobis(3-ethylbenzothiazoline-6-sulfonic acid) (pH 5.5) [Ullrich 2005]; 1.026 mM for 2,6-dimethoxyphenol (pH 5.5) [Ullrich 2005]; 4.31 mM for guaiacol (pH 5.5) [Ullrich 2005]
kcat in Agaricus blazei: 5 s-1 for syringaldazine (pH 5.5) [Ullrich 2005]; 15 s-1 for 2,6-dimethoxyphenol (pH 5.5) [Ullrich 2005]; 21 s-1 for 2,2'-azinobis(3-ethylbenzothiazoline-6-sulfonic acid) (pH 5.5) [Ullrich 2005]; 159 s-1 for guaiacol (pH 5.5) [Ullrich 2005]
Subunits in Agaricus blazei: monomer (1 * 66000, SDS-PAGE) [Ullrich 2005]
Molecular weight in Agaricus blazei: 66000 Da (gel filtration) [Ullrich 2005]
pH optimum in Agaricus blazei: 5.5 (substrate-dependent) [Ullrich 2005]
pI in Agaricus blazei: 4 (isoelectric focusing) [Ullrich 2005]
pH stability in Agaricus blazei: 3-7 (purified laccase is stable at 20°C, pH 7.0 and pH 3.0) [Ullrich 2005]; 10 (purified laccase rapidly loses its activity at pH 10) [Ullrich 2005]
Thermal stability in Agaricus blazei: 20 °C (purified laccase is stable at 20°C, pH 7.0 and pH 3.0) [Ullrich 2005]; 40 °C (purified laccase rapidly loses its activity at 40°C) [Ullrich 2005]; 60 °C (10 h, almost complete inactivation) [Ullrich 2005]
Purification in Agaricus blazei: native enzyme 8.4fold by ultrafiltration, two steps of anion and one of cation exchange chromatography [Ullrich 2005]

Protein in Leptographium qinlingense (nom. inval.): studied in [Hu 2014]
Substrates and products in Leptographium qinlingense (nom. inval.): guaiacol + O2 -> ? [Hu 2014]
Inhibitors (-) in Leptographium qinlingense (nom. inval.): Ca2+ (significantly inhibition) [Hu 2014]; Cd2+ (significantly inhibition) [Hu 2014]; Co2+ (significantly inhibition) [Hu 2014]; Fe2+ (significantly inhibition) [Hu 2014]; Hg2+ (significantly inhibition) [Hu 2014]; Mg2+ (significantly inhibition) [Hu 2014]; Mn2+ (significantly inhibition) [Hu 2014]; Na2CO3 (100 mM, 71% inhibition) [Hu 2014]; Na2SO4 (100 mM, 7% inhibition) [Hu 2014]; NaCl (100 mM, 51% inhibition) [Hu 2014]; NaNO3 (100 mM, 50% inhibition) [Hu 2014]
KM in Leptographium qinlingense (nom. inval.): 0.0154 mM for guaiacol (pH 5.0, 25°C) [Hu 2014]
Specific activity in Leptographium qinlingense (nom. inval.): 195 µmol/min/mg (pH 5.0, 25°C) [Hu 2014]
Localisation in Leptographium qinlingense (nom. inval.): extracellular [Hu 2014]
Subunits in Leptographium qinlingense (nom. inval.): x * 61000, SDS-PAGE [Hu 2014]
pH optimum in Leptographium qinlingense (nom. inval.): 4.4 [Hu 2014]
Temperature optimum in Leptographium qinlingense (nom. inval.): 45 °C [Hu 2014]
pH stability in Leptographium qinlingense (nom. inval.): 2 (10 h, residual activity is 3.13%) [Hu 2014]; 4.4 (10 h, 16% loss of activity) [Hu 2014]
Thermal stability in Leptographium qinlingense (nom. inval.): 25-35 °C (2 h, residual enzyme activities are more than 90%) [Hu 2014]; 45 °C (2 h, 20% loss of actuvity) [Hu 2014]; 75 °C (2 h, 97% loss of activity) [Hu 2014]

Protein in Deconica castanella: studied in [Coelho 2019]
Substrates and products in Deconica castanella: 2,2'-azino-bis(3-ethylbenzothiazoline-6-sulfonic acid) + O2 -> ? [Coelho 2019]
Metals and ions in Deconica castanella: CuSO4 (1 mM, 1.1fold activation) [Coelho 2019]; MnSO4 (1 mM, 1.2fold activation) [Coelho 2019]
Inhibitors (-) in Deconica castanella: EDTA (1 mM, 20% inhibition) [Coelho 2019]; FeCl3 [Coelho 2019]; FeSO4 [Coelho 2019]; NaN3 [Coelho 2019]; oxalate (1 mM, 35% inhibition) [Coelho 2019]
KM in Deconica castanella: 11.99 mM for 2,2'-azino-bis(3-ethylbenzothiazoline-6-sulfonic acid) (pH 2.5, 55°C) [Coelho 2019]
Variants in Deconica castanella: degradation (the highest biodegradation of the toxic organochlorine pesticide pentachlorophenol (PCP) is of 23% at pollutant concentration of 100 mg/l, which evidences that the thermostable enzyme acts directly in degradation of pentachlorophenol and may be a useful asset to remediate this pollutant) [Coelho 2019]; environmental protection (the highest biodegradation of the toxic organochlorine pesticide pentachlorophenol (PCP) is of 23% at pollutant concentration of 100 mg/l, which evidences that the thermostable enzyme acts directly in degradation of pentachlorophenol and may be a useful asset to remediate this pollutant) [Coelho 2019]
Molecular weight in Deconica castanella: 64000 Da (gel filtration) [Coelho 2019]
pH optimum in Deconica castanella: 2.5 [Coelho 2019]
Temperature optimum in Deconica castanella: 55 °C (substrate: 2,2'-azino-bis(3-ethylbenzothiazoline-6-sulfonic acid)) [Coelho 2019]
Temperature range in Deconica castanella: 25-70 °C (25°C: about 55% of maximal activity, 75°C: about 75% of maximal activity, substrate: 2,2'-azino-bis(3-ethylbenzothiazoline-6-sulfonic acid)) [Coelho 2019]
pH stability in Deconica castanella: 2.5 (2 h, 22°C, 20% loss of activity) [Coelho 2019]; 4 (2 h, 22°C, no loss of activity) [Coelho 2019]; 5 (2 h, 22°C, 5% loss of activity) [Coelho 2019]
Thermal stability in Deconica castanella: 55 °C (T1/2: 19 h) [Coelho 2019]; 60 °C (T1/2: 19 h) [Coelho 2019]; 80 °C (T1/2; 47 min) [Coelho 2019]
Purification in Deconica castanella: partial [Coelho 2019]

Protein in Lentinus sajor-caju: studied in [Murugesan 2006]
Substrates and products in Lentinus sajor-caju: 2,2'-azinobis(3-ethylbenzothiazoline-6-sulfonic acid) + O2 -> ? [Murugesan 2006]; 2,6-dimethoxyphenol + O2 -> 3,3',5,5'-tetramethoxy-4-diphenoquinone + H2O [Murugesan 2006]; 4-phenylenediamine + O2 -> ? [Murugesan 2006]; catechol + O2 -> ? [Murugesan 2006]; guaiacol + O2 -> ? [Murugesan 2006]; substrate specificity in descending order: syringaldazine, 4-phenylenediamine, 2,6-dimethoxyphenol, guaiacol, catechol, the purified enzyme decolorizes azo dyes, such as acid red 18, acid Black 1, and direct blue 71, up to 90, 87, and 72%, respectively, optimization, overview [Murugesan 2006]; syringaldazine + O2 -> ? [Murugesan 2006]
Metals and ions in Lentinus sajor-caju: Cu2+ (copper-containing enzyme, type 1 and type 3 copper) [Murugesan 2006]
Activators (+) in Lentinus sajor-caju: the extracellular laccase production is enhanced up to 2.5-fold in the medium amended with xylidine at 1 mM [Murugesan 2006]
Inhibitors (-) in Lentinus sajor-caju: NaN3 (complete inhibition) [Murugesan 2006]
Localisation in Lentinus sajor-caju: extracellular [Murugesan 2006]
Source tissue in Lentinus sajor-caju: submerged culture [Murugesan 2006]
Subunits in Lentinus sajor-caju: monomer (1 * 61000, SDS-PAGE) [Murugesan 2006]
Molecular weight in Lentinus sajor-caju: 61000 Da (gel filtration and native PAGE) [Murugesan 2006]
pH optimum in Lentinus sajor-caju: 4.5-5 [Murugesan 2006]
Temperature optimum in Lentinus sajor-caju: 40 °C [Murugesan 2006]
Temperature range in Lentinus sajor-caju: 25-40 °C (sharp decrease in activity above 40°C) [Murugesan 2006]
Thermal stability in Lentinus sajor-caju: 30 °C (purified enzyme, highly stable at) [Murugesan 2006]; 50 °C (purified enzyme, unstable above) [Murugesan 2006]
Purification in Lentinus sajor-caju: native enzyme 10.3fold by ammonium sulfate fractionation, anion exchange chromatography and gel filtration [Murugesan 2006]
Application in Lentinus sajor-caju: the enzyme is useful in decolorization of azo dyes, method optimization, overview [Murugesan 2006]

Protein in Myrioconium sp.: studied in [Martin 2007]
Substrates and products in Myrioconium sp.: 2,2'-azino-bis(3-ethylbenzthiazoline-6-sulfonate) + O2 -> ? [Martin 2007]; 2,6-dimethoxyphenol + O2 -> ? [Martin 2007]; syringaldazine + O2 -> ? [Martin 2007]
KM in Myrioconium sp.: 0.0042 mM for syringaldazine (25°C, pH 6) [Martin 2007]; 0.0678 mM for 2,6-dimethoxyphenol (25°C, pH 6) [Martin 2007]; 0.1049 mM for 2,2'-azino-bis(3-ethylbenzthiazoline-6-sulfonate) (25°C, pH 4) [Martin 2007]
kcat in Myrioconium sp.: 0.29 s-1 for 2,2'-azino-bis(3-ethylbenzthiazoline-6-sulfonate) (25°C, pH 4) [Martin 2007]; 2.96 s-1 for syringaldazine (25°C, pH 6) [Martin 2007]; 3.18 s-1 for 2,6-dimethoxyphenol (25°C, pH 6) [Martin 2007]
Specific activity in Myrioconium sp.: 80 µmol/min/mg [Martin 2007]
Source tissue in Myrioconium sp.: culture condition (fungal cultures grown in malt extract medium) [Martin 2007]
Molecular weight in Myrioconium sp.: 72700 Da (matrix-assisted laser desorption/ionization-time of flightmass spectrometry) [Martin 2007]
pH optimum in Myrioconium sp.: 2.5-3 (oxidation of 2,2'-azino-bis(3-ethylbenzthiazoline-6-sulfonate)) [Martin 2007]; 6 (oxidation of syringaldazine) [Martin 2007]; 6.5 (oxidation of 2,6-dimethoxyphenol) [Martin 2007]
pH range in Myrioconium sp.: 2-5.5 (pH 2.0: about 65% of maximal activity, pH 5.5: about 45% of maximal activity, oxidation of 2,2'-azino-bis(3-ethylbenzthiazoline-6-sulfonate)) [Martin 2007]; 5.5-6.5 (pH 5.5: about 90% of maximal activity, pH 6.5: about 60% of maximal activity, oxidation of syringaldazine) [Martin 2007]
Temperature optimum in Myrioconium sp.: 70 °C (oxidation of 2,2'-azino-bis(3-ethylbenzthiazoline-6-sulfonate)) [Martin 2007]
Temperature range in Myrioconium sp.: 30-70 °C (30°C: about 75% of maximal activity, 70°C: optimum, oxidation of 2,2'-azino-bis(3-ethylbenzthiazoline-6-sulfonate)) [Martin 2007]
pI in Myrioconium sp.: 2.8 (isoelectric focusing) [Martin 2007]
pH stability in Myrioconium sp.: 4-6 (15°C, 1 h, more than 80% of the initial laccase activity is retained) [Martin 2007]

Protein in Peltigera aphthosa: studied in [Lisov 2007, Forootanfar 2016]
Substrates and products in Peltigera aphthosa: 2,2-azino-bis-(3-ethylbenzthiazolin-6-sulfonate) + O2 -> ? (56% of the activity with 2,6-dimethoxyphenol) [Lisov 2007]; 2,6-dimethoxyphenol + O2 -> ? [Lisov 2007]; 2,6-dimethylphenol + O2 -> ? (6% of the activity with 2,6-dimethoxyphenol) [Lisov 2007]; guaiacol + O2 -> ? (16% of the activity with 2,6-dimethoxyphenol) [Lisov 2007]; p-phenylenediamine + O2 -> ? (46% of the activity with 2,6-dimethoxyphenol) [Lisov 2007]; pyrogallol + O2 -> ? (57% of the activity with 2,6-dimethoxyphenol) [Lisov 2007]; syringaldazine + O2 -> ? (3% of the activity with 2,6-dimethoxyphenol) [Lisov 2007]
Inhibitors (-) in Peltigera aphthosa: 1,10-phenanthroline (10 mM, complete loss of activity) [Lisov 2007]; NaN3 (1 mM, complete loss of activity) [Lisov 2007]
Function in Peltigera aphthosa: physiological function (the enzyme is involved in metabolism of solorinin and solorinic acid (responsible for the orange color of the thallus)) [Forootanfar 2016]
Source tissue in Peltigera aphthosa: thallus [Lisov 2007]
Subunits in Peltigera aphthosa: dimer (2 * 97000, SDS-PAGE) [Lisov 2007]
Molecular weight in Peltigera aphthosa: 97000 Da (2 * 97000, SDS-PAGE) [Lisov 2007]; 165000 Da (gel filtration) [Lisov 2007]; 165000 Da [Forootanfar 2016]
pH optimum in Peltigera aphthosa: 2.7 (substrate: 2,6-dimethoxyphenol) [Lisov 2007]; 3.6 (substrate: 2,2-azino-bis-(3-ethylbenzthiazolin-6-sulfonate)) [Lisov 2007]
pI in Peltigera aphthosa: 4.2 (isoelectric focusing, pH-range: 2.5-5.0) [Lisov 2007]
Thermal stability in Peltigera aphthosa: 35 °C (1 h, about 20% loss of activity) [Lisov 2007]; 50 °C (1 h, about 65% loss of activity) [Lisov 2007]; 60 °C (10 min, about 85% loss of activity) [Lisov 2007]

Protein in Geobacter metallireducens: Gmet_2154 (Q39TP1) [Berini 2018]
Substrates and products in Geobacter metallireducens: 2,2'-azino-bis(3-ethylbenzothiazoline-6-sulfonic acid) + O2 -> ? [Berini 2018]; 2,6-dimethoxyphenol + O2 -> ? [Berini 2018]; guaiacol + O2 -> ? [Berini 2018]; K4[Fe(CN)6] + O2 -> ? [Berini 2018]; pyrogallol + O2 -> ? [Berini 2018]; syringaldazine + O2 -> ? [Berini 2018]
Metals and ions in Geobacter metallireducens: copper (multicopper oxidase. The apoenzyme is inactive. Incubation with CuSO4 allows a 43fold increase of the specific activity yielding a metallo-enzyme) [Berini 2018]
Inhibitors (-) in Geobacter metallireducens: 2,6-dimethoxyphenol (substrate inhibition) [Berini 2018]; DMSO (10%, 50% loss of the original activity) [Berini 2018]; Tween-80 (1%, more than 50% loss of activity) [Berini 2018]
Ki in Geobacter metallireducens: 95.4 mM for 2,6-dimethoxyphenol (25°C, pH 5.6) [Berini 2018]
KM in Geobacter metallireducens: 0.01 mM for O2 (25°C, pH 5.6) [Berini 2018]; 0.62 mM for 2,2'-azino-bis(3-ethylbenzothiazoline-6-sulfonic acid) (25°C, pH 5.6) [Berini 2018]; 5.1 mM for 2,6-dimethoxyphenol (25°C, pH 5.6) [Berini 2018]
Localisation in Geobacter metallireducens: cytoplasm [Berini 2018]
Molecular weight in Geobacter metallireducens: 52700 Da (gel filtration) [Berini 2018]
pH optimum in Geobacter metallireducens: 6 (oxidation of 2,2'-azino-bis(3-ethylbenzothiazoline-6-sulfonic acid) or 2,6-dimethoxyphenol) [Berini 2018]
Temperature optimum in Geobacter metallireducens: 75 °C [Berini 2018]
pH stability in Geobacter metallireducens: 5-6 (good stability in the pH range 5.0-6.0) [Berini 2018]
Cloning in Geobacter metallireducens: His6-tagged enzyme is heterologously expressed in Escherichia coli [Berini 2018]
Names used in Geobacter metallireducens: GMET_RS10855 [Berini 2018]

Protein in Acer pseudoplatanus: sycamore [Bligny 1983]; Q38757 [Forootanfar 2016]
Substrates and products in Acer pseudoplatanus: 4-methylcatechol + O2 -> 6-hydroxy-4-methylcyclohexa-2,4-dienone + H2O [Bligny 1983]; guaiacol + O2 -> 6-methoxycyclohexa-2,4-dienone + H2O [Bligny 1983]; overview [Bligny 1983]; p-cresol + O2 -> 6-hydroxy-4-methylcyclohexa-2,4-dienone + H2O [Bligny 1983]; pyrogallol + O2 -> ? [Bligny 1983]
Metals and ions in Acer pseudoplatanus: copper (4 gatom per mol) [Bligny 1983]
Inhibitors (-) in Acer pseudoplatanus: 3,4,5-hydroxybenzoic acid propyl ester [Bligny 1983]; CN- [Bligny 1983]; EDTA [Bligny 1983]
KM in Acer pseudoplatanus: 0.02 mM for O2 [Bligny 1983]; 4.5 mM for 4-methylcatechol [Bligny 1983]
Specific activity in Acer pseudoplatanus: depending on isozyme, substrate and pH [Bligny 1983]
Localisation in Acer pseudoplatanus: extracellular [Bligny 1983]
Post-translational modification in Acer pseudoplatanus: glycoprotein (sugar content 45%) [Bligny 1983]
Molecular weight in Acer pseudoplatanus: 96000-110000 Da (sedimentation and diffusion constants) [Bligny 1983]; 97000 Da [Forootanfar 2016]
pH optimum in Acer pseudoplatanus: 6.6 [Bligny 1983]
pH stability in Acer pseudoplatanus: 4-10 [Bligny 1983]
Storage in Acer pseudoplatanus: 4°C, pH 7, several days, or frozen several months stable [Bligny 1983]

Protein in Pyricularia grisea: studied in [Iyer 2003]
Substrates and products in Pyricularia grisea: 4-methylcatechol + O2 -> ? + H2O (0.9% of activity with syringaldazine) [Iyer 2003]; alpha-naphthol + O2 -> ? + H2O (11.7% of activity with syringaldazine) [Iyer 2003]; catechol + O2 -> ? + H2O (2.44% of activity with syringaldazine) [Iyer 2003]; ferulic acid + O2 -> ? + H2O (13.6% of activity with syringaldazine) [Iyer 2003]; guaiacol + O2 -> ? + H2O (6.41% of activity with syringaldazine) [Iyer 2003]; hydroquinone + O2 -> ? + H2O (9.95% of activity with syringaldazine) [Iyer 2003]; L-DOPA + O2 -> ? + H2O (15.4% of activity with syringaldazine) [Iyer 2003]; p-cresol + O2 -> ? + H2O (6.35% of activity with syringaldazine) [Iyer 2003]; syringaldazine + O2 -> ? [Iyer 2003]
Inhibitors (-) in Pyricularia grisea: kojic acid (3 mM, 48% inhibition) [Iyer 2003]; N-hydroxylglycine (0.1 mM, 87% inhibition) [Iyer 2003]; Salicylhydroxamic acid (0.08 mM, 85% inhibition) [Iyer 2003]; Sodium azide (0.5 mM, 94% inhibition) [Iyer 2003]
Specific activity in Pyricularia grisea: 225.9 µmol/min/mg (30°C, pH 6.0) [Iyer 2003]
Source tissue in Pyricularia grisea: culture supernatant [Iyer 2003]
Subunits in Pyricularia grisea: x * 70000, SDS-PAGE [Iyer 2003]
Molecular weight in Pyricularia grisea: 70000 Da (x * 70000, SDS-PAGE) [Iyer 2003]
pH optimum in Pyricularia grisea: 6 (substrate syringaldazine) [Iyer 2003]
Thermal stability in Pyricularia grisea: 40 °C (1 h, 50% loss of activity) [Iyer 2003]; 60 °C (1 h, complete loss of activity) [Iyer 2003]

Protein in Loweporus lividus: studied in [Sahay 2008]
Substrates and products in Loweporus lividus: 2,6-dimethoxyphenol + O2 -> 3,3',5,5'-tetramethoxy-4-diphenoquinone + H2O [Sahay 2008]; catechol + O2 -> ? [Sahay 2008]; m-cresol + O2 -> ? [Sahay 2008]; pyrogallol + O2 -> ? [Sahay 2008]; syringaldazine + O2 -> ? (i.e. 2-hydroxy-3, 5-dimethoxybenaldehyde azine) [Sahay 2008]
KM in Loweporus lividus: 0.21 mM for m-cresol (in 50 mM sodium malonate buffer, pH 4.5 at 37°C) [Sahay 2008]; 0.23 mM for catechol (in 50 mM sodium malonate buffer, pH 4.5 at 37°C) [Sahay 2008]; 0.32 mM for pyrogallol (in 50 mM sodium malonate buffer, pH 4.5 at 37°C) [Sahay 2008]; 0.35 mM for syringaldazine (in 50 mM sodium malonate buffer, pH 4.5 at 37°C) [Sahay 2008]; 0.48 mM for 2,6-dimethoxyphenol (in 50 mM sodium malonate buffer, pH 4.5 at 37°C) [Sahay 2008]
Specific activity in Loweporus lividus: 0.018 µmol/min/mg (crude enzyme, in 50 mM sodium malonate buffer, pH 4.5 at 37°C) [Sahay 2008]; 1.41 µmol/min/mg (after 67.6fold purification, in 50 mM sodium malonate buffer, pH 4.5 at 37°C) [Sahay 2008]
Molecular weight in Loweporus lividus: 64800 Da (calculated from amino acid sequence) [Sahay 2008]; 65000 Da (SDS-PAGE) [Sahay 2008]
pH optimum in Loweporus lividus: 5 [Sahay 2008]
pH range in Loweporus lividus: 3.5-5.5 (the enzyme retains more than 50% of its maximum activity in the pH range of 3.5-5.5) [Sahay 2008]
Temperature optimum in Loweporus lividus: 60 °C [Sahay 2008]
Temperature range in Loweporus lividus: 40-80 °C (the enzyme retains more than 50% of its maximum activity at temperature above 40°C) [Sahay 2008]
Thermal stability in Loweporus lividus: 60 °C (the enzyme is stable at 60°C for 2 h) [Sahay 2008]
Purification in Loweporus lividus: ammonium sulfate precipitation and DEAE column chromatography [Sahay 2008]

Protein in Fomes fomentarius: studied in [Rogalski 1991]
Substrates and products in Fomes fomentarius: 4 syringic acid + O2 -> 4 4-carboxy-2,6-dimethoxyphenoxyl + 2 H2O [Rogalski 1991]; ferulic acid + O2 -> 3-(4-hydroxy-3-oxo-cyclohexa-1,5-dienyl)-acrylic acid + H2O [Rogalski 1991]; sinapic acid + O2 -> 3-(3,5-dimethoxy-4-oxo-cyclohexa-1,5-dienyl)-acrylic acid + H2O [Rogalski 1991]; vanillic acid + O2 -> 4-carboxy-2-methoxycyclohexa-2,4-dienone + H2O [Rogalski 1991]
KM in Fomes fomentarius: comparison of values for free and immobilized laccase [Rogalski 1991]; 0.03 mM for syringic acid (immobilized enzyme) [Rogalski 1991]; 0.055 mM for syringic acid (immobilized enzyme) [Rogalski 1991]; 0.28 mM for syringic acid [Rogalski 1991]; 0.97 mM for vanillic acid (immobilized enzyme) [Rogalski 1991]; 2.92 mM for vanillic acid [Rogalski 1991]
Specific activity in Fomes fomentarius: depending on isozyme, substrate and pH [Rogalski 1991]
Localisation in Fomes fomentarius: extracellular [Rogalski 1991]
Source tissue in Fomes fomentarius: culture filtrate [Rogalski 1991]
pH optimum in Fomes fomentarius: dependency on isozyme, substrate and organism [Rogalski 1991]; 3.8 (substrate sinapic acid) [Rogalski 1991]; 3.8-4.8 (depending on substrate and organism) [Rogalski 1991]; 4.8 (substrate ferulic acid) [Rogalski 1991]
Temperature optimum in Fomes fomentarius: 38 °C (immobilized) [Rogalski 1991]; 52 °C (free enzyme) [Rogalski 1991]

Protein in Fomes sclerodermeus: two isozymes Lac I and Lac II [Papinutti 2006]
Substrates and products in Fomes sclerodermeus: 2,2'-azinobis(3-ethylbenzothiazoline-6-sulfonic acid) + O2 -> ? [Papinutti 2006]; 2,6-dimethoxyphenol + O2 -> 3,3',5,5'-tetramethoxy-4-diphenoquinone + H2O (preferred substrate; product: i.e. coerulignone) [Papinutti 2006]; ferulic acid + O2 -> ? [Papinutti 2006]; vanillic acid + O2 -> ? [Papinutti 2006]; veratric acid + O2 -> ? [Papinutti 2006]
Activators (+) in Fomes sclerodermeus: Cu2+ (stimulates, induction) [Papinutti 2006]
KM in Fomes sclerodermeus: both isozymes show Michaelis-Menten kinetics, overview [Papinutti 2006]
kcat in Fomes sclerodermeus: 182 s-1 for 2,2'-azinobis(3-ethylbenzothiazoline-6-sulfonic acid) (pH 5.0, isozyme Lac II) [Papinutti 2006]; 199 s-1 for 2,2'-azinobis(3-ethylbenzothiazoline-6-sulfonic acid) (pH 5.0, isozyme Lac I) [Papinutti 2006]; 206 s-1 for 2,6-dimethoxyphenol (pH 5.0, isozyme Lac I) [Papinutti 2006]; 218 s-1 for 2,6-dimethoxyphenol (pH 5.0, isozyme Lac II) [Papinutti 2006]
Source tissue in Fomes sclerodermeus: enzyme production in presence or absence of exogenous copper, overview [Papinutti 2006]
Post-translational modification in Fomes sclerodermeus: glycoprotein (3% N-linked carbohydrate content for both isozymes) [Papinutti 2006]
Subunits in Fomes sclerodermeus: x * 67000, both isozymes, SDS-PAGE [Papinutti 2006]
Molecular weight in Fomes sclerodermeus: 67000 Da (x * 67000, both isozymes, SDS-PAGE) [Papinutti 2006]
pH optimum in Fomes sclerodermeus: 5 (assay at) [Papinutti 2006]
pI in Fomes sclerodermeus: 3.41 (Lac I, isoelectric focusing) [Papinutti 2006]; 3.48 (Lac II, isoelectric focusing) [Papinutti 2006]
Purification in Fomes sclerodermeus: native isozymes Lac I and II by anion exchange chromatography and gel filtration, overview [Papinutti 2006]

Protein in Loweporus lividus MTCC-1178: studied in [Sahay 2008]
Substrates and products in Loweporus lividus MTCC-1178: 2,6-dimethoxyphenol + O2 -> ? + H2O [Sahay 2008]; catechol + O2 -> ? + H2O [Sahay 2008]; m-cresol + O2 -> ? + H2O [Sahay 2008]; pyrogallol + O2 -> ? + H2O [Sahay 2008]; syringaldazine + O2 -> ? [Sahay 2008]
KM in Loweporus lividus MTCC-1178: 0.21 mM for m-cresol [Sahay 2008]; 0.23 mM for catechol [Sahay 2008]; 0.32 mM for pyrogallol [Sahay 2008]; 0.35 mM for syringaldazine [Sahay 2008]; 0.48 mM for 2,6-dimethoxyphenol [Sahay 2008]
Specific activity in Loweporus lividus MTCC-1178: 1.41 µmol/min/mg [Sahay 2008]
Source tissue in Loweporus lividus MTCC-1178: culture medium [Sahay 2008]
Subunits in Loweporus lividus MTCC-1178: x * 64800, SDS-PAGE [Sahay 2008]
Molecular weight in Loweporus lividus MTCC-1178: 64800 Da [Sahay 2008]
pH optimum in Loweporus lividus MTCC-1178: 5 (substrate: 2,6-dimethoxyphenol) [Sahay 2008]
pH range in Loweporus lividus MTCC-1178: 3-6 (pH 3.0: about 45% of maximal activity, pH 6.0: about 35% of maximal activity, substrate: 2,6-dimethoxyphenol) [Sahay 2008]
Temperature optimum in Loweporus lividus MTCC-1178: 60 °C (substrate: 2,6-dimethoxyphenol) [Sahay 2008]
Temperature range in Loweporus lividus MTCC-1178: 40-70 °C (40°C: about 35% of maximal activity, 70°C: about 35% of maximal activity, substrate: 2,6-dimethoxyphenol) [Sahay 2008]
Thermal stability in Loweporus lividus MTCC-1178: 60 °C (2 h, stable) [Sahay 2008]

References:
[Rogalski 1991] Rogalski, J.; Wojtas-Wasilewska, M.; Apalovic, R.; Leonowicz, A. Affinity chromatography: a convenient method for purification of fungal lactases (1991), Biotechnol. Bioeng., 37, 770-777.
[Bligny 1983] Bligny, R.; Douce, R. Excretion of laccase by sycamore (Acer pseudoplatanus L.) cells. Purification and properties of the enzyme (1983), Biochem. J., 209, 489-496.
[Lehman 1974] Lehman, E.; Harel, E.; Mayer, A.M. Copper content and other characteristics of purified peach laccase (1974), Phytochemistry, 13, 1713-1717.
[Mayer 1968] Mayer, A.M.; Harel, E. A laccase-like enzyme in peaches (1968), Phytochemistry, 7, 1253-1256.
[Ranocha 1999] Ranocha, P.; McDougall, G.; Hawkins, S.; Sterjiades, R.; Borderies, G.; Stewart, D.; Cabanes-MacHeteau, M.; Boudet, A.M.; Goffner, D. Biochemical characterization, molecular cloning and expression of laccases - a divergent gene family - in poplar (1999), Eur. J. Biochem., 259, 485-495.
[Iyer 2003] Iyer, G.; Chattoo, B.B. Purification and characterization of laccase from the rice blast fungus, Magnaporthe grisea (2003), FEMS Microbiol. Lett., 227, 121-126.
[Ullrich 2005] Ullrich, R.; Huong, l.e.M.; Dung, N.L.; Hofrichter, M. Laccase from the medicinal mushroom Agaricus blazei: production, purification and characterization (2005), Appl. Microbiol. Biotechnol., 67, 357-363.
[Murugesan 2006] Murugesan, K.; Arulmani, M.; Nam, I.H.; Kim, Y.M.; Chang, Y.S.; Kalaichelvan, P.T. Purification and characterization of laccase produced by a white rot fungus Pleurotus sajor-caju under submerged culture condition and its potential in decolorization of azo dyes (2006), Appl. Microbiol. Biotechnol., 72, 939-946.
[Papinutti 2006] Papinutti, L.; Martinez, M.J. Production and characterization of laccase and manganese peroxidase from the ligninolytic fungus Fomes sclerodermeus (2006), J. Chem. Technol. Biotechnol., 81, 1064-1070.
[Sahay 2008] Sahay, R.; Yadav, R.S.; Yadav, K.D. Purification and Characterization of Laccase Secreted by L. lividus (2008), Appl. Biochem. Biotechnol., 157, 311-320.
[Martin 2007] Martin, C.; Pecyna, M.; Kellner, H.; Jehmlich, N.; Junghanns, C.; Benndorf, D.; von Bergen, M.; Schlosser, D. Purification and biochemical characterization of a laccase from the aquatic fungus Myrioconium sp. UHH 1-13-18-4 and molecular analysis of the laccase-encoding gene (2007), Appl. Microbiol. Biotechnol., 77, 613-624.
[Lisov 2007] Lisov, A.V.; Zavarzina, A.G.; Zavarzin, A.A.; Leontievsky, A.A. Laccases produced by lichens of the order Peltigerales (2007), FEMS Microbiol. Lett., 275, 46-52.
[Callejon 2016] Callejon, S.; Sendra, R.; Ferrer, S.; Pardo, I. Cloning and characterization of a new laccase from Lactobacillus plantarum J16 CECT 8944 catalyzing biogenic amines degradation (2016), Appl. Microbiol. Biotechnol., 100, 3113-3124 .
[Forootanfar 2016] Forootanfar, H.; Faramarzi, M.A. Insights into laccase producing organisms, fermentation states, purification strategies, and biotechnological applications (2016), Biotechnol. Prog., 31, 1443-1463 .
[Hu 2014] Hu, X.; Wang, C.; Wang, L.; Zhang, R.; Chen, H. Influence of temperature, pH and metal ions on guaiacol oxidation of purified laccase from Leptographium qinlingensis (2014), World J. Microbiol. Biotechnol., 30, 1285-1290 .
[Berini 2018] Berini, F.; Verce, M.; Ausec, L.; Rosini, E.; Tonin, F.; Pollegioni, L.; Mandic-Mulec, I. Isolation and characterization of a heterologously expressed bacterial laccase from the anaerobe Geobacter metallireducens (2018), Appl. Microbiol. Biotechnol., 102, 2425-2439 .
[Khatami 2022] Khatami, S.H.; Vakili, O.; Movahedpour, A.; Ghesmati, Z.; Ghasemi, H.; Taheri-Anganeh, M. Laccase Various types and applications (2022), Biotechnol. Appl. Biochem., FEHLT, 0000 .
[Coelho 2019] Coelho, G.D.; Ballaminut, N.; Thomaz, D.V.; Gomes Machado, K.M. Characterization of a thermostable Deconica castanella laccase and application toward pentachlorophenol degradation (2019), Prep. Biochem. Biotechnol., 49, 908-915 .